Organism: Mycolicibacterium vanbaalenii (strain DSM 7251 / JCM 13017 / BCRC 16820 / KCTC 9966 / NRRL B-24157 / PYR-1) (Mycobacterium vanbaalenii)

Member: Bifunctional protein FolD, gene folD (Mvan_1550), UniProt A1T5D0, EC 1.5.1.5, 3.5.4.9
  (6R)-5,10-methylene-5,6,7,8-tetrahydrofolate + NADP(+) = (6R)-5,10-methenyltetrahydrofolate + NADPH [RHEA:22812]
  (6R)-5,10-methenyltetrahydrofolate + H2O = (6R)-10-formyltetrahydrofolate + H(+) [RHEA:23700]
  Function: Catalyzes the oxidation of 5,10-methylenetetrahydrofolate to 5,10-methenyltetrahydrofolate and then the hydrolysis of 5,10-methenyltetrahydrofolate to 10-formyltetrahydrofolate.
  Evidence for the pathway: by sequence model

Pathway: tetrahydrofolate interconversion (one-carbon metabolism) in Mycolicibacterium vanbaalenii (strain DSM 7251 / JCM 13017 / BCRC 16820 / KCTC 9966 / NRRL B-24157 / PYR-1) (Mycobacterium vanbaalenii).
